Pathway figure: The 5-lipoxygenase pathway
Paper: The 5-lipoxygenase pathway: oxidative and inflammatory contributions to the Alzheimer’s disease phenotype. Yash B. Joshi, et al. Front Cell Neurosci. 2014;8:436. PMC4294160, F3
Possible Homo sapiens genes, matched automatically to the figure's text: ALOX5AP, ALOX5, LTA, CYSLTR1, CYSLTR2, LTB4R2, LTB4R

Caption: The 5-lipoxygenase pathway. The 5-lipoxygenase protein (5LO) inserts molecular oxygen into free and esterified fatty acids with the aid of 5-lipoxygenase activating protein (FLAP). 5-lipoxygenase acts on arachidonic acid to produce 5-HPETE, which is metabolized into 5-HETE or leukotriene A4, depending on the cellular milieu. Leukotriene A4 is then either acted on by LTA4 hydrolase to produce LTB4 or by LTC4 synthase to produce LTC4. Leukotriene B4 may then act on leukotriene B4 receptors (BLT1, BLT2) which are G-protein coupled receptors (GPCRs) to initiate second messenger systems and produce cellular effects. Leukotriene C4 may be acted on by γ-glutamyltransferase 1 to produce LTD4, which may be acted on by LTD4 dipeptidase to yield LTE4. Collectively LTC4, LTD4, and LTE4 are known as the cysteinyl leukotrienes. These cysteinyl leukotrienes all may act on cysteinyl leukotriene receptors (CysLT1, CysLT2) which are also GPCRs to exert downstream effects. Collectively, leukotriene receptor activation is known to modulate chemokine production, immune cell activation and inflammation.
